Glycogen biosynthesis in Nitrobacter winogradskyi (strain ATCC 25391 / DSM 10237 / CIP 104748 / NCIMB 11846 / Nb-255)

Class: Glycan biosynthesis

Member: 1,4-alpha-glucan branching enzyme GlgB, gene glgB (Nwi_1207), UniProt Q3STC2, EC 2.4.1.18
  Transfers a segment of a (1->4)-alpha-D-glucan chain to a primary hydroxy group in a similar glucan chain.
  Function: Catalyzes the formation of the alpha-1,6-glucosidic linkages in glycogen by scission of a 1,4-alpha-linked oligosaccharide from growing alpha-1,4-glucan chains and the subsequent attachment of the oligosaccharide to the alpha-1,6 position.
  Evidence for the pathway: by sequence model
